Candidate Homo sapiens genes, from OCR of the figure and alias matching: MTOR, SRC, STAT3

Caption: Schematic representation of canonical cannabinoid receptor (CBR)-mediated, G protein-dependent signaling pathways. Upon activation, CBRs preferentially couple to Gi/o-type G proteins and activate a series of downstream signaling cascades through which adenylyl cyclase (AC) is inhibited and mitogen-activated kinase (MAK) and extracellular kinase-1 and -2 (ERK1/2) are activated. Through the G-protein Gβγ subunit, CB1R activation can stimulate phospholipase C (PLC), leading to an increase in intracellular Ca2+ and activation of protein kinase C (PKC). Through Gi/o αβγ, the phosphoinositide 3-kinase (PI3K)/protein kinase B (Akt)/mammalian target of rapamycin (mTOR) intracellular signaling pathway can be stimulated. In addition, CB1R also modulates N- and P/Q-type voltage-gated Ca2+ channels, A-type and inward-rectifying K+ channels (GIRKs), and the sphingosine 1 receptor (S1PR) through which ceramide levels are regulated. These cell signaling circuits can modulate such diverse functions as neurite growth, cell proliferation and differentiation and inflammation and can also control gene transcription.
Paper: Functional selectivity at G-protein coupled receptors: Advancing cannabinoid receptors as drug targets. Srikrishnan Mallipeddi, et al. Biochem Pharmacol. ;128:1-11. PMC5470118, Fig. 3
Pathway figure: Canonical cannabinoid receptor (CBR)-mediated, G protein-dependent signaling pathways
